MNXR207233: reaction in the MetaNetX namespace

Reaction: hydrogencarbonate (MNXM1094693) [side 1] + glycocholate (MNXM1371202) [side 2] + S-Glutathionyl-Ethacrynic-Acid (MNXM1372797) [side 1] = hydrogencarbonate (MNXM1094693) [side 2] + glycocholate (MNXM1371202) [side 1] + S-Glutathionyl-Ethacrynic-Acid (MNXM1372797) [side 2]
Mass and charge balanced. Transport between compartments.

The same reaction in each source database:
- VMH r2156: Bicarbonate [cytosol] + glycocholate [extracellular] + S-Glutathionyl-Ethacrynic-Acid [cytosol] => Bicarbonate [extracellular] + glycocholate [cytosol] + S-Glutathionyl-Ethacrynic-Acid [extracellular]
